Complex: PCNA homotrimer
Organism: Xenopus laevis
Complex Portal accession: CPX-552
Also called: Proliferating Cell Nuclear Antigen complex; Proliferating Cell Nuclear Antigen
Assembly: Homotrimer

Role in DNA replication, repair, cell-cycle control, and chromatin remodeling. Exists as a double back-to-back homotrimeric ring which encircles double-stranded DNA and slides spontaneously across it. Loaded onto at template-primer junctions synthesized on unwound DNA during S phase in an ATP-dependent process by replication factor C (CPX-472), where it recruits replicative DNA polymerases and stimulates their activity. The process of chromatin assembly is tightly coupled to DNA replication or repair and the double homotrimer allows DNA polymerase delta to binds to one homotrimer whilst the chromatin assembly factor-1 CNOT7 binds to the other.

Properties: The homotrimer weighs approximately 100kDa, the double homotrimer 200kDa. The inner cavity of the protein ring has a diameter of about 30 A. The inner surface of the ring has a positive electrostatic potential with as many as 10 positively charged amino acids per subunit protruding from alpha helices inward into the central cavity.

Gene Ontology: regulation of DNA replication (GO:0006275); DNA binding (GO:0003677); DNA polymerase processivity factor activity (GO:0030337); PCNA complex (GO:0043626)

Components:
1. pcna.S (DNA sliding clamp PCNA, UniProt P18248), 3 copies

Evidence: biological system reconstruction evidence based on orthology evidence used in manual assertion (ECO:0005544)
References: PMID 15210332